MNXR118149: 5-hydroxy-gamma-coniceine reductase

Reaction: a reduced two electron carrier + 5-hydroxy-gamma-coniceine = pseudo-conhydrine + Acceptor
Not balanced or not checked.
EC numbers: 1.5.5; 1.5.5.-

The same reaction in each source database:
- MetaCyc RXN-13527 (5-hydroxy-gamma-coniceine reductase): pseudo-conhydrine + an oxidized electron carrier <= 5-hydroxy-gamma-coniceine + a reduced two electron carrier + H+
- ModelSEED rxn41019 (5-hydroxy-gamma-coniceine reductase): Acceptor + pseudo-conhydrine = H+ + Donor-H2 + 5-hydroxy-gamma-coniceine
